Organism: Homo sapiens

Regulation collected from pathway and interaction resources:
- Binding partners, no direction known: MAGEA6 [HuRI, IntAct; PMID 25416956, 32296183]

Intercellular roles and location: intracellular

Target: BCL7B
Identifier: Q9BQE9
Protein name: B-cell CLL/lymphoma 7 protein family member B